CTNNB1 S45 mutants aren't phosphorylated

Organism: Homo sapiens
Source: Reactome R-HSA-5358751

S45 mutants of beta-catenin have been identified in colorectal and hepatocellular carcinomas, soft tissue cancer and Wilms Tumors, among others (reviewed in Polakis, 2000). These mutations abolish the CK1alpha phosphorylation site of beta-catenin which acts as a critical priming site for GSK3 phosphorylation of T41( and subsequently S37 and S33) thus preventing its ubiquitin-mediated degradation (Morin et al, 1997; Amit et al, 2002).
Evidence (PubMed): 12000790, 9065402, 10921899

Part of: Signaling by CTNNB1 phospho-site mutants

Steps:

(1) CTNNB1 S45 mutants aren't phosphorylated by CK1alpha
Failed reaction: it does not take place, and no products form. Normal inputs: CTNNB1 S45 mutants:AXIN:GSK3:CK1alpha:APC:PP2A:AMER1 complex + ATP
Takes place in: cytosol
Missense or deletion mutations at Ser45 abolish the CK1alpha phosphorylation site of beta-catenin, which, via its critical role in providing a priming site for GSK3 phosphorylation of three other residues, prevents its ubiquitin-mediated degradation (Morin et al, 1997; Amit et al, 2002). S45 mutant forms of beta-catenin show enhanced nuclear localization, supershift TCF-DNA complexes in vitro and support enhanced transcriptional activity as assessed by reporter assay (Morin et al, 1997; Koesters et al, 2003; Laurent-Puig et al, 2003). Nuclear accumulation of mutant beta-catenin is also associated with increased cell proliferation (Nhieu et al, 1999). S45 gain-of-function mutants of beta-catenin have been identified in colorectal and hepatocellular carcinomas, soft tissue cancer and Wilms Tumors, among others (reviewed in Polakis, 2000).
Where:
  CTNNB1 S45 mutants:AXIN:GSK3:CK1alpha:APC:PP2A:AMER1 complex = complex of AXIN:GSK3:CK1alpha:ub-APC:PP2A:AMER1 complex, CTNNB1 S45 mutants
  AXIN:GSK3:CK1alpha:ub-APC:PP2A:AMER1 complex = complex of GSK3B, PP2A, AXIN1, K63polyUb-APC, AMER1, CSNK1A1
  PP2A = complex of PP2A regulatory subunit B56, PP2A-catalytic subunit C, PP2A-subunit A
  PP2A regulatory subunit B56 = any of PPP2R5A, PPP2R5B, PPP2R5D, PPP2R5C, PPP2R5E
  PP2A-catalytic subunit C = any of PPP2CA, PPP2CB
  PP2A-subunit A = any of PPP2R1A, PPP2R1B
  K63polyUb-APC: with ubiquitinylated lysine
  CTNNB1 S45 mutants = any of CTNNB1 S45F, CTNNB1 S45P, CTNNB1 S45Y, CTNNB1 S45N, CTNNB1 S45C, CTNNB1 S45A
Evidence (PubMed): 12000790, 9065402, 10921899, 12474228, 10487827, 11375957

Genes (15): AMER1, APC, AXIN1, CSNK1A1, CTNNB1, GSK3B, PPP2CA, PPP2CB, PPP2R1A, PPP2R1B, PPP2R5A, PPP2R5B, PPP2R5C, PPP2R5D, PPP2R5E